NAD+ salvage pathway in mammals
Aerobic and resistance exercise training reverses age‐dependent decline in NAD+ salvage capacity in human skeletal muscle. Roldan M. de Guia, et al. Physiol Rep. 2019 Jun;7(12):e14139. PMC6577427, F1

NAD+ salvage pathway in mammals. NAM is the major NAD+ precursor in mammals. NA and NR can also be used to synthesize NAD+. NAMPT is the rate‐limiting step for the synthesis of NAD+ from NAM. Once NMN from NR and NAM or deamido‐NAD from NA are formed, it is converted to NAD+ by the action of NMNAT or NAD synthetase, respectively. The NAD+ generated can then be used for cellular redox reactions or as substrate for the activity of PARPs and sirtuins. NA, nicotinic acid; NAD+, nicotinamide adenine dinucleotide; NAMPT, nicotinamide phosphoribosyltransferase; NAM, nicotinamide; NR, nicotinamide riboside; NRK, nicotinamide riboside kinase; NPT, nicotinic acid phosphoribosyltransferase; NMN, nicotinamide mononucleotide; NMNAT, NMN adenylyltransferase; NNMT, nicotinamide‐N‐methyltransferase; NaMN, nicotinic acid mononucleotide; PRPP, phosphoribosyl pyrophosphate; ATP, adenosine triphosphate; PPi, inorganic pyrophosphate; PARPs, poly‐ADP ribose polymerases.

Possible Homo sapiens genes, matched automatically to the figure's text: NRK, NAMPT, CD38
